Pathway figure: Identification of phenolics from miracle berry (Synsepalum dulcificum) leaf extract and its antiangiogenesis and anticancer activities
Paper: Identification of phenolics from miracle berry (Synsepalum dulcificum) leaf extract and its antiangiogenesis and anticancer activities. Fei-Yue Ma, et al. Front Nutr. 2022;9:970019. PMC9420939, F7

Caption: Co-regulated metabolic pathways in PTX and MBL extract treated MCF-7 xenograft mice. (A) Altered unsaturated fatty acids metabolic pathway. (B) Altered purine metabolism. Boxes represented for the level of metabolites identified in NC (green), NT (blue), PTX (red), LSD (purple), and HSD (orange) group. Data represent means ± standard deviation. * is represent statistical significance with P < 0.05 when compared to NT group.
